Transcription factor: HSF1 (heat shock transcription factor 1)
Species: Homo sapiens
Database: HTRIdb
Content: experimentally verified transcription factor binding to human genes, grouped by technique and paper

Chromatin Immunoprecipitation, PMID 19006120 (1):
- BAG3 (BAG cochaperone 3)

Dnase I Footprinting, PMID 1508207 (1):
HSPA4
